ARPC5 (Homo sapiens): relations recorded in Comparative Toxicogenomics Database
This database curates links between chemicals and genes. Its gene-to-gene pairs are inferred by rule, often only because both genes are linked to the same chemical, so the cited papers may not show a direct effect.

ARPC5 has its expression controlled by FGF2 [PMID 37664457]; FGFR2 [PMID 31207222]; INS [PMID 28628672]; MIR374A [PMID 31207222].
ARPC5 is affected by 2,3,7,8-tetrachlorodibenzodioxine [PMID 19770486, 21496263]; 2,4-dibromophenyl 2,4,6-tribromophenyl ether [PMID 31675489]; 3-isobutyl-1-methyl-7H-xanthine [PMID 28628672]; 4,4'-sulfonyldiphenol [PMID 28628672]; Bisphenol B [PMID 34186270]; N(alpha)-methyl-L-tryptophan [PMID 31054353]; Neferine [PMID 31207222]; Salinomycin [PMID 19682730]; aflatoxin B1 [PMID 27153756]; all-trans-retinoic acid [PMID 33167477]; bisphenol A [PMID 28628672, 34186270, 37567409]; butan-1-ol [PMID 29432896]; chloropicrin [PMID 26352163]; cisplatin [PMID 27392435, 27594783]; cobalt dichloride [PMID 19320972]; copper(II) sulfate [PMID 19549813]; cyclosporin A [PMID 19770486, 25562108]; decabromodiphenyl ether [PMID 31675489]; dexamethasone [PMID 28628672]; diazinon [PMID 22964155]; dicrotophos [PMID 28302478]; indometacin [PMID 28628672]; ivermectin [PMID 32959892]; methyl methanesulfonate [PMID 23649840]; methylarsonous acid [PMID 20886546].
ARPC5 is affected by microcystin RR [PMID 19111056]; ouabain [PMID 17268060]; ozone [PMID 35430440]; sodium arsenite [PMID 20308225, 20886546, 33939924]; tacrolimus hydrate [PMID 29380240]; valproic acid [PMID 19101580, 23179753].
ARPC5 is in a complex with CAPRIN1.